A compound

Properties:
Formula: C8H17N4O9P
Exact mass: 344.0733
Mol weight: 344.2157

Name of this compound: Bluensidine 6-phosphate
KEGG compound C17572

Cross-references:
PubChem: 96023917
ChEBI: 81192
